Reaction: 1,2-Diacyl-sn-glycerol(16:1(9Z)/18:3(9Z,12Z,15Z)) (MNXM1091526) + H2O (WATER) = 1-acylglycerol (16:1(9Z)) (MNXM1093333) + (9Z,12Z,15Z)-octadecatrienoate (MNXM1108303)
Not balanced or not checked.

The same reaction in each source database:
- BiGG: H+ + Alpha-Linolenic acid, C18:3, n-3 + 1-acylglycerol (16:1(9Z)) = H2O H2O + 1,2-Diacyl-sn-glycerol(16:1(9Z)/18:3(9Z,12Z,15Z))

Names: Diacylglycerol acylhydrolase (16:1(9Z)/18:3(9Z,12Z,15Z))

Source identifiers: BiGG DAGAH_HDE_ALNA_c
MetaNetX MNXR155499
